Genome-Wide Analysis in Human Colorectal Cancer Cells Reveals Ischemia-Mediated Expression of Motility Genes via DNA Hypomethylation
Genome-Wide Analysis in Human Colorectal Cancer Cells Reveals Ischemia-Mediated Expression of Motility Genes via DNA Hypomethylation. Karolina Skowronki, et al. PLoS One. 2014;9(7):e103243. PMC4117527, F5

The top networks (most connections to central molecule) for hypomethylated and upregulated genes are shown for both hypoxia (A) and hypoglycaemia (B). The intensity of the red colouring of the molecules reflects the expression level as found in expression array (darker signifies greater increase in expression as compared to control conditions).

Possible Homo sapiens genes, matched automatically to the figure's text: CHI3L1, TMEM158, LAMB3, HSPA4, KDM3A, GDF15, ADM, APOC1, TNF, LDLR, IGF1, KHSRP, CUL4B, PLAUR, ALCAM, ESR1, PIGR, WDR5B, IL4, RPS6KA1, PCBP2, FPR2, SPRY1, PFKP, EPC1, KLF4, UBE2D3, FBXW7, CSNK2A1, APC, PTEN, SMAD2, GKAP1, RBBP6, SMAD3, NEDD4L, TACC2, AP1G1, NRAS, CRY1
